# MYC (MYC proto-oncogene, bHLH transcription factor) (part 2 of 2)

Organism: Homo sapiens
Source: CollecTRI
Content: signed transcription factor to target gene interactions collected from curated and text-mined resources

Repressed targets, continued:
- TP53INP1 (tumor protein p53 inducible nuclear protein 1): ExTRI, NTNU curated; PMID 21219856
- TPD52 (tumor protein D52): TFactS; PMID 11085504
- TPM1 (tropomyosin 1): TFactS; PMID 11085504, 14519204
- XRCC5 (X-ray repair cross complementing 5): GEREDB; PMID 12746474
- ZFP36L1 (ZFP36 like 1 zinc finger CCCH-type): DoRothEA-A, HTRI, TFactS; PMID 12747840
- ZXDB (zinc finger X-linked duplicated B): TFactS; PMID 11085504

Targets with no sign in the literature, counted as activated by default (535):
- ABCA4: ExTRI; PMID 21693596
- ABCB1: GEREDB; PMID 11776085
- ABCB6: ExTRI; PMID 21693596
- ABL1: ExTRI; PMID 19602047, 21400515, 23029531
- ACADM: DoRothEA-A, HTRI; PMID 12695333
- ACE: DoRothEA-A, HTRI; PMID 12695333
- ACHE: ExTRI; PMID 10500217, 18413597
- ACO2: DoRothEA-A, HTRI; PMID 12695333
- ACOX1 (acyl-CoA oxidase 1): DoRothEA-A, HTRI; PMID 12695333
- ACP3: DoRothEA-A, HTRI; PMID 12695333
- ACP5: DoRothEA-A, HTRI; PMID 12695333
- ACTB: ExTRI; PMID 10375022, 1901940, 1906157
- ACTG1: DoRothEA-A, HTRI; PMID 12695333
- ACTG2: ExTRI; PMID 9580695
- ACTL6A: ExTRI; PMID 11839798
- ACYP2: DoRothEA-A, HTRI; PMID 12747840
- ADCY9: DoRothEA-A, HTRI; PMID 12747840
- ADM: ExTRI, GEREDB; PMID 15192039, 9973255
- AFP: ExTRI; PMID 11861398
- AGO1: ExTRI; PMID 19269368
- AGTR1 (angiotensin II receptor type 1): ExTRI; PMID 21541973
- AHSG: DoRothEA-A, HTRI; PMID 12695333
- AKAP1: DoRothEA-A, HTRI; PMID 12695333
- AKR1A1: DoRothEA-A, HTRI; PMID 12695333
- AKT1: ExTRI; PMID 16489011, 16846534, 18562319
- ALDH2: HTRI; PMID 12695333
- ALG5: DoRothEA-A, HTRI; PMID 12747840
- AMD1: DoRothEA-A, HTRI; PMID 12695333
- AMPD2: DoRothEA-A, HTRI; PMID 12695333
- AMPD3: DoRothEA-A, HTRI; PMID 12695333
- ANGPTL4: ExTRI; PMID 23617883, 24039874
- APC: DoRothEA-A, ExTRI, HTRI; PMID 12695333, 22911891
- APP: DoRothEA-A, HTRI; PMID 12695333
- AQR: DoRothEA-A, HTRI; PMID 12747840
- ARF1: DoRothEA-A, HTRI; PMID 12695333
- ARF4: DoRothEA-A, HTRI; PMID 12695333
- ARFGAP2: DoRothEA-A, HTRI; PMID 12747840
- ARSB: DoRothEA-A, HTRI; PMID 12695333
- ASB16: HTRI; PMID 12747840
- ASCL2: DoRothEA-A, HTRI; PMID 12695333
- ATF3: TRRUST; PMID 21384303
- ATF4 (activating transcription factor 4): DoRothEA-A, ExTRI, HTRI, NTNU curated; PMID 12695333, 23612979
- ATF7: DoRothEA-A, HTRI; PMID 12695333
- ATP1A2: DoRothEA-A, HTRI; PMID 12695333
- ATP6V1G2: DoRothEA-A, HTRI; PMID 12747840
- AVP: DoRothEA-A, HTRI; PMID 12695333
- AXIN1: ExTRI; PMID 2822255
- AXIN2: ExTRI, TRRUST; PMID 19149881, 24299953
- B2M: GEREDB; PMID 2523411
- BAG2: ExTRI, NTNU curated, TRRUST; PMID 22146591
- BASP1: ExTRI; PMID 19297618
- BAX: DoRothEA-A, ExTRI, HTRI; PMID 11103792, 12695333, 8845569
- BCL2L12: DoRothEA-A, HTRI; PMID 12695333
- BCL3: DoRothEA-A, HTRI; PMID 12695333
- BCL6: GEREDB; PMID 19881537
- BCR: ExTRI; PMID 19602047
- BIN1 (bridging integrator 1): ExTRI; PMID 10380878, 18348166, 21447800
- BLK: DoRothEA-A, HTRI; PMID 12695333
- BMAL1: ExTRI; PMID 16507766
- BMP4: DoRothEA-A, HTRI; PMID 12695333
- BRCA2: DoRothEA-A, HTRI; PMID 12695333
- BRD4: ExTRI; PMID 22904298, 23792448
- BSG: DoRothEA-A, ExTRI, HTRI; PMID 12695333, 24906624
- BTG1: ExTRI; PMID 25117713
- BTRC: ExTRI; PMID 16510874
- BZW1: HTRI; PMID 12747840
- C9orf43: DoRothEA-A, HTRI; PMID 12747840
- CALCA: GEREDB; PMID 7956923
- CAMK2N1: IntAct; PMID 26766587
- CASP1: ExTRI; PMID 24350981
- CASP8AP2: DoRothEA-A, HTRI; PMID 12747840
- CASP9: DoRothEA-A, HTRI; PMID 12695333
- CBFB: ExTRI, TRRUST; PMID 12496475, 9064279
- CBS: DoRothEA-A, HTRI; PMID 12695333
- CBX5: DoRothEA-A, HTRI; PMID 12747840
- CCKBR: DoRothEA-A, HTRI; PMID 12695333
- CCL14: HTRI; PMID 12695333
- CCND1: DoRothEA-A, ExTRI, GOA, HTRI, NTNU curated, Pavlidis2021, SIGNOR, TFactS, TRRUST; PMID 11085504, 12835716, 14757441, 17881732, 18806825, 18809243, 19086036, 19698176, 19786833, 21933022, 7526316, 8196642 and 1 more
- CCND3: GEREDB; PMID 8816437
- CCNG2: ExTRI; PMID 20697349
- CCNY: ExTRI; PMID 18060517
- CCR4: IntAct; PMID 26766587
- CCR5: ExTRI; PMID 16440314
- CD34: ExTRI; PMID 19522008
- CD40 (CD40 molecule): ExTRI; PMID 12211441
- CD44: ExTRI; PMID 19738061, 22002305, 22911891
- CD5: ExTRI; PMID 15767564
- CD63: DoRothEA-A, HTRI; PMID 12695333
- CD79A: ExTRI; PMID 6413865
- CD79B: DoRothEA-A, HTRI; PMID 12695333
- CD80: ExTRI; PMID 21722518
- CDC20: ExTRI, NTNU curated; PMID 18798339
- CDC25B: GEREDB; PMID 9751615
- CDC73: GEREDB; PMID 18987311
- CDCA7: ExTRI, NTNU curated, TRRUST; PMID 11598121, 15994934, 16580749
- CDH3 (cadherin 3): TRRUST; PMID 19882246
- CDK5: ExTRI; PMID 23941877
- CDK8: ExTRI; PMID 22345154
- CDKN2A: ExTRI, GEREDB, SIGNOR, TFactS; PMID 10914736, 11062467, 11360201, 11507042, 11593429, 12835716, 15199070, 15361884, 16537449, 18762810, 19786833, 20023701 and 6 more
- CEACAM5: DoRothEA-A, HTRI; PMID 12695333
- CFC1: ExTRI; PMID 16601206
- CHKA: ExTRI; PMID 11313917
- CHRNA3: ExTRI; PMID 16878156
- CHRNA7: ExTRI; PMID 14525975
- CHRNB1: DoRothEA-A, HTRI; PMID 12695333
- CHUK: ExTRI; PMID 15808510
- CITED2: ExTRI; PMID 22814619
- CLCN6: DoRothEA-A, HTRI; PMID 12695333
- CLIC4: ExTRI, GEREDB; PMID 16316993, 17443730
- CLINT1: DoRothEA-A, HTRI; PMID 12747840
- CLNS1A: HTRI; PMID 12695333
- CLOCK: ExTRI; PMID 16507766
- CLP1: DoRothEA-A, HTRI; PMID 12747840
- CLUL1: DoRothEA-A, HTRI; PMID 12747840
- CMAS: DoRothEA-A, HTRI; PMID 12747840
- COL4A1: DoRothEA-A, HTRI; PMID 12695333
- COX7A2L: DoRothEA-A, HTRI; PMID 12747840
- CR2: HTRI; PMID 12695333
- CRAT: DoRothEA-A, HTRI; PMID 12747840
- CREBBP: TRRUST; PMID 12776737
- CRIPT: DoRothEA-A, HTRI; PMID 12747840
- CRY1: ExTRI; PMID 18433872
- CSF1: ExTRI; PMID 8981358
- CSF1R: ExTRI; PMID 18281035
- CSF2: ExTRI; PMID 12855588
- CSN2: ExTRI; PMID 1508191, 17512931
- CST5: DoRothEA-A, HTRI; PMID 12695333
- CSTB: DoRothEA-A, HTRI; PMID 12695333
- CTBP2: ExTRI; PMID 24835310
- CTSF: DoRothEA-A, HTRI; PMID 12695333
- CXCL12: ExTRI; PMID 16469439
- CXCL13: ExTRI; PMID 22330139
- CXCL2: DoRothEA-A, HTRI; PMID 12695333
- CXXC1: DoRothEA-A, HTRI; PMID 12747840
- CYP3A4 (cytochrome P450 family 3 subfamily A member 4): TRRUST; PMID 14575816
- DCK: DoRothEA-A, HTRI; PMID 12695333
- DDR2: ExTRI, NTNU curated; PMID 18664364
- DDX11: DoRothEA-A, HTRI; PMID 12747840
- DEFB1: ExTRI, GEREDB; PMID 18433872
- DFFA (DNA fragmentation factor subunit alpha): DoRothEA-A, ExTRI, HTRI, NTNU curated; PMID 12747840, 18500556
- DHFR (dihydrofolate reductase): GEREDB; PMID 9674878
- DKC1: DoRothEA-A, HTRI; PMID 12695333
- DMAC2L: HTRI; PMID 12747840
- DNPH1: ExTRI; PMID 9271375
- DRC4 (dynein regulatory complex subunit 4): DoRothEA-A, HTRI; PMID 12695333
- DVL2: ExTRI; PMID 24628919
- EBP: ExTRI; PMID 17471507
- EGF: ExTRI; PMID 11509655, 18365874
- EGFR: ExTRI; PMID 19075569
- EGR1: ExTRI; PMID 23277542
- EGR3: DoRothEA-A, HTRI; PMID 12695333
- EIF2AK2: ExTRI; PMID 8327497
- EIF4A1: DoRothEA-A, HTRI; PMID 12695333
- EIF4EBP2: DoRothEA-A, HTRI; PMID 12747840
- EIF4G1: ExTRI; PMID 18593934
- EIF5A2: DoRothEA-A, HTRI; PMID 12695333
- ELAVL1 (ELAV like RNA binding protein 1): ExTRI; PMID 22371495
- ELK1 (ETS transcription factor ELK1): DoRothEA-A, HTRI; PMID 12695333
- ENTPD7: DoRothEA-A, HTRI; PMID 12747840
- EP300: TRRUST; PMID 12776737
- EPB42: DoRothEA-A, HTRI; PMID 12695333
- EPHB2: ExTRI; PMID 11509615
- EPHX1: DoRothEA-A, HTRI; PMID 12695333
- EPO: ExTRI; PMID 10082121
- ERF: ExTRI; PMID 21576194
- ESD: DoRothEA-A, HTRI; PMID 12747840
- ESR1: ExTRI; PMID 15073177, 19095746, 23145106
- ETS2: DoRothEA-A, ExTRI, HTRI; PMID 12695333, 18586674
- EZH2: ExTRI; PMID 19197161, 21941025
- EZR: GEREDB; PMID 20010876
- FAH: DoRothEA-A, HTRI; PMID 12695333
- FBXW7: ExTRI; PMID 19366810, 20638938
- FECH: DoRothEA-A, HTRI; PMID 12695333
- FGF8: ExTRI; PMID 8297813
- FGF9: DoRothEA-A, HTRI; PMID 12747840
- FGFBP1: ExTRI; PMID 10871606
- FGFR1: ExTRI; PMID 2822255
- FGFR4: DoRothEA-A, HTRI; PMID 12695333
- FHIT: ExTRI; PMID 18987311
- FLT1: ExTRI; PMID 16601206
- FMR1: ExTRI, TRRUST; PMID 15175277, 9328468
- FOSL1: DoRothEA-A, HTRI; PMID 12695333
- FOXO3: ExTRI; PMID 21835778
- FOXO4: GEREDB; PMID 18469521
- FPGS: DoRothEA-A, HTRI; PMID 12695333
- FUT1: DoRothEA-A, HTRI; PMID 12695333
- FXN: DoRothEA-A, HTRI; PMID 12695333
- FXR1: DoRothEA-A, HTRI; PMID 12747840
- GABRA6: ExTRI; PMID 16391002
- GAL: HTRI; PMID 12695333
- GALT (galactose-1-phosphate uridylyltransferase): DoRothEA-A, HTRI; PMID 12695333
- GAPDH: DoRothEA-A, HTRI; PMID 12695333
- GCLC: ExTRI; PMID 16483932
- GFAP (glial fibrillary acidic protein): ExTRI; PMID 21304179
- GHRHR: ExTRI; PMID 1321271
- GJA1: ExTRI; PMID 12644583
- GLA: DoRothEA-A, HTRI; PMID 12695333
- GLB1: ExTRI; PMID 9090124
- GOLPH3: DoRothEA-A, HTRI; PMID 12747840
- GPR4: DoRothEA-A, HTRI; PMID 12695333
- GPT: ExTRI; PMID 20454512
- GRK4: ExTRI; PMID 23509080
- GSK3B: DoRothEA-A, HTRI; PMID 12695333
- GSTP1: DoRothEA-A, HTRI; PMID 12695333
- H2AC7: HTRI; PMID 12747840
- H2BC4: HTRI; PMID 12747840
- H4C9: HTRI; PMID 12695333, 12747840
- HBA2 (hemoglobin subunit alpha 2): DoRothEA-A, ExTRI, HTRI; PMID 12695333, 2463629
- HBB (hemoglobin subunit beta): ExTRI, GEREDB, HTRI, NTNU curated; PMID 12695333, 1904416, 24725430
- HBP1: DoRothEA-A, HTRI; PMID 12747840
- HDAC3: DoRothEA-A, HTRI; PMID 12695333
- HDLBP (high density lipoprotein binding protein): ExTRI; PMID 24725430
- HERPUD1: DoRothEA-A, HTRI; PMID 12695333
- HINT1: DoRothEA-A, HTRI; PMID 12747840
- HLA-A: SIGNOR, TRRUST; PMID 8206526
- HLA-C: SIGNOR, TRRUST; PMID 8206526
- HLA-DRB1: ExTRI; PMID 17881904, 18544564
- HLA-E: ExTRI, SIGNOR, TRRUST; PMID 17637797, 8206526
- HLA-F: SIGNOR, TRRUST; PMID 8206526
- HLA-G: SIGNOR, TRRUST; PMID 8206526
- HMBS: DoRothEA-A, HTRI; PMID 12695333
- HNRNPDL (heterogeneous nuclear ribonucleoprotein D like): DoRothEA-A, HTRI; PMID 12695333
- HNRNPUL1: ExTRI; PMID 16980608
- HOXD13: DoRothEA-A, HTRI; PMID 12695333
- HOXD3 (homeobox D3): DoRothEA-A, HTRI; PMID 12747840
- hsa-miR-122-5p: ExTRI; PMID 24038073
- HSD11B2: DoRothEA-A, HTRI; PMID 12695333
- ICAM1: DoRothEA-A, HTRI; PMID 12695333
- ID3: DoRothEA-A, ExTRI, HTRI; PMID 12695333, 22564737
- IFNB1 (interferon beta 1): ExTRI; PMID 3856253
- IFRD2: HTRI; PMID 12695333
- IGF1R: ExTRI; PMID 21737748
- IGF2R: ExTRI; PMID 12857727, 24167291
- IKBKB: ExTRI; PMID 15466196
- IL11RA: DoRothEA-A, HTRI; PMID 12695333
- IL13: DoRothEA-A, HTRI; PMID 12695333
- IL2: DoRothEA-A, ExTRI, HTRI; PMID 10702306, 12695333, 1349016, 8962093, 9417120
- IL3: ExTRI; PMID 9294616
- IL4: ExTRI; PMID 16585579
- IL6: ExTRI, TRRUST; PMID 14689584, 19259613, 9671466
- IL7: ExTRI; PMID 7510242
- IL7R: ExTRI; PMID 21737748
- IL9: ExTRI; PMID 7775604
- IMPA2: DoRothEA-A, HTRI; PMID 12695333
- ING4: ExTRI; PMID 20876797
- INS: ExTRI; PMID 11799123, 1917937
- INSM1: DoRothEA-A, HTRI; PMID 12695333
- INSR: DoRothEA-A, HTRI; PMID 12695333
- IRF2: DoRothEA-A, HTRI; PMID 12695333
- IRF3: DoRothEA-A, HTRI; PMID 12695333
- IRF4: ExTRI; PMID 21818355
- ISG20 (interferon stimulated exonuclease gene 20): DoRothEA-A, HTRI; PMID 12695333
- ISL1: ExTRI; PMID 24845569
- ITGA3: NTNU curated; PMID 16878156
- ITPR1: ExTRI; PMID 18413597
- JUN: DoRothEA-A, ExTRI, HTRI; PMID 12695333, 12853611, 1441738
- JUP: ExTRI; PMID 10837025
- KIAA1586 (KIAA1586): DoRothEA-A, HTRI; PMID 12747840
- KIR3DL1 (killer cell immunoglobulin like receptor, three Ig domains and long cytoplasmic tail 1): ExTRI; PMID 18987359
- KIT: GEREDB; PMID 17637497
- KLF1: DoRothEA-A, HTRI; PMID 12695333
- KLF4: ExTRI; PMID 19736564
- KLK10: DoRothEA-A, HTRI; PMID 12747840
- KLK3: ExTRI; PMID 21541973
- KMT5B: ExTRI; PMID 25117713
- LAIR1: DoRothEA-A, HTRI; PMID 12747840
- LAIR2: DoRothEA-A, HTRI; PMID 12747840
- LAMB2: DoRothEA-A, HTRI; PMID 12695333
- LAMTOR5: ExTRI; PMID 18158869
- LARGE1: ExTRI; PMID 1637556, 16391002, 23300383
- LBR: DoRothEA-A, HTRI; PMID 12695333
- LILRB1: ExTRI; PMID 20978205
- LIN28A: ExTRI; PMID 20564199
- LIN28B (lin-28 RNA binding posttranscriptional regulator B): ExTRI; PMID 19211792, 23318446
- LMNA: DoRothEA-A, HTRI; PMID 12695333
- LMX1B (LIM homeobox transcription factor 1 beta): DoRothEA-A, HTRI; PMID 12747840
- LRP6: ExTRI; PMID 24350981
- LTA: ExTRI; PMID 7906953
- LTB: DoRothEA-A, HTRI; PMID 12695333
- MAGEA3: DoRothEA-A, HTRI; PMID 12695333
- MAN2A2: DoRothEA-A, HTRI; PMID 12695333
- MAP2K1: ExTRI; PMID 12080469
- MAPK1: ExTRI, TRRUST; PMID 16596619, 20144848, 21933022, 22789855, 23617883, 8013639
- MAPK14: ExTRI; PMID 16365184
- MAPK8: ExTRI; PMID 20573831
- MAX: ExTRI; PMID 10508165, 1406956, 15665468, 17341548, 22384171, 8385351, 8521822, 8649388
- MBD1: DoRothEA-A, HTRI; PMID 12747840
- MBL2: ExTRI; PMID 11318533, 21559732
- MCM7: DoRothEA-A, HTRI; PMID 12695333
- MEIS1: DoRothEA-A, HTRI; PMID 12747840
- MEIS2: DoRothEA-A, HTRI; PMID 12747840
- MELTF: DoRothEA-A, HTRI; PMID 12695333
- MEN1: DoRothEA-A, HTRI; PMID 12695333
- MET (MET proto-oncogene, receptor tyrosine kinase): DoRothEA-A, HTRI; PMID 12695333
- MFAP1: DoRothEA-A, HTRI; PMID 12747840
- MKRN4P (makorin ring finger protein 4, pseudogene): HTRI; PMID 12695333
- MMP1: ExTRI; PMID 23722468
- MMP10 (matrix metallopeptidase 10): ExTRI; PMID 21098706
- MMUT: ExTRI; PMID 15780936
- MNX1: DoRothEA-A, HTRI; PMID 12695333
- MPO: DoRothEA-A, HTRI; PMID 12695333
- MPZ (myelin protein zero): ExTRI; PMID 8845569
- MT-ATP6: ExTRI; PMID 23208548
- MTDH: ExTRI, TRRUST; PMID 17088530
- MTERF1: DoRothEA-A, HTRI; PMID 12747840
- MTHFR (methylenetetrahydrofolate reductase): DoRothEA-A, HTRI; PMID 12695333
- MUC1 (mucin 1, cell surface associated): DoRothEA-A, HTRI; PMID 12695333
- MUC5B: HTRI; PMID 12695333
- MXD1: ExTRI; PMID 10508165, 8224841, 8649388
- MXI1: ExTRI; PMID 14716294
- MYBL1 (MYB proto-oncogene like 1): GEREDB; PMID 9322889
- MYBL2: DoRothEA-A, HTRI; PMID 12695333
- MYCBP: ExTRI; PMID 15979100, 20562918
- MYCL: DoRothEA-A, HTRI; PMID 12695333
- MYCN: ExTRI; PMID 2669755
- MYH11: ExTRI; PMID 12496475
- MYH6: ExTRI; PMID 17637797
- MYOG: ExTRI; PMID 12101422
- NAAA: ExTRI; PMID 21954460
- NAT10: DoRothEA-A, HTRI; PMID 12747840
- NEDD4: ExTRI; PMID 23175188
- NEFM: DoRothEA-A, HTRI; PMID 12695333
- NES: ExTRI; PMID 21304179
- NFATC3: ExTRI; PMID 22330139
- NFIL3: DoRothEA-A, HTRI; PMID 12747840
- NFKBIA: ExTRI; PMID 10931834
- NFKBIL1: DoRothEA-A, HTRI; PMID 12747840
- NHERF2: DoRothEA-A, HTRI; PMID 12695333
- NID1: DoRothEA-A, HTRI; PMID 12695333
- NIT1: DoRothEA-A, HTRI; PMID 12695333
- NKX3-1 (NK3 homeobox 1): ExTRI; PMID 20195545
- NOD1 (nucleotide binding oligomerization domain containing 1): DoRothEA-A, HTRI; PMID 12695333
- NOTCH4: DoRothEA-A, HTRI; PMID 12695333
- NR1D1: DoRothEA-A, HTRI; PMID 12695333
- NRAS: DoRothEA-A, HTRI; PMID 12695333
- NTHL1: DoRothEA-A, HTRI; PMID 12695333
- NTN3: DoRothEA-A, HTRI; PMID 12695333
- NXT1: DoRothEA-A, HTRI; PMID 12747840
- OCA2: DoRothEA-A, HTRI; PMID 12695333
- OGA (O-GlcNAcase): ExTRI; PMID 15988028
- OPRK1: ExTRI; PMID 12223547
- OVOL1: ExTRI; PMID 16636146
- PALLD: ExTRI; PMID 8185831
- PCBD2: DoRothEA-A, HTRI; PMID 12747840
- PCSK1: ExTRI; PMID 22564737
- PDCD4: ExTRI; PMID 21779431
- PDHA1: DoRothEA-A, HTRI; PMID 12695333
- PDIK1L: ExTRI; PMID 7735324
- PDK1: ExTRI; PMID 17785433
- PDLIM7: ExTRI; PMID 15595642
- PEBP1: ExTRI; PMID 19153603
- PER1: DoRothEA-A, HTRI; PMID 12695333
- PEX14: DoRothEA-A, HTRI; PMID 12747840
- PEX3: DoRothEA-A, HTRI; PMID 12695333
- PFDN6: DoRothEA-A, HTRI; PMID 12747840
- PGK1: TRRUST; PMID 18809243
- PI3: HTRI; PMID 12695333
- PIAS2: ExTRI; PMID 12545156, 17471507, 21811581, 22053792
- PIGF: DoRothEA-A, HTRI; PMID 12747840
- PIK3C3: DoRothEA-A, HTRI; PMID 12747840
- PIK3R1: ExTRI; PMID 11509615, 19602047
- PKP1: DoRothEA-A, HTRI; PMID 12695333
- PLA2G4A: DoRothEA-A, HTRI; PMID 12695333
- PLAU (plasminogen activator, urokinase): ExTRI, GEREDB; PMID 17382917, 20123981, 22550094
- PLAUR: GEREDB; PMID 20123981
- PLPP3: ExTRI; PMID 20876797
- PLXNB2: ExTRI; PMID 16173081, 18281035
- PML: ExTRI; PMID 15735755
- POLA1: ExTRI; PMID 22956184
- POLB: DoRothEA-A, HTRI; PMID 12695333
- POLD2 (DNA polymerase delta 2, accessory subunit): DoRothEA-A, HTRI; PMID 12695333
- POLG: ExTRI; PMID 18335064
- POLG2: ExTRI; PMID 18335064
- POLR3D: HTRI; PMID 12695333
- POLR3GL: ExTRI; PMID 24107381
- POP1: HTRI; PMID 12695333, 18414489
- PPBP (pro-platelet basic protein): ExTRI; PMID 11799123
- PPP1R7 (protein phosphatase 1 regulatory subunit 7): DoRothEA-A, HTRI; PMID 12695333
- PPP2R5D: ExTRI; PMID 22893788
- PQBP1: DoRothEA-A, HTRI; PMID 12695333
- PRDM8: DoRothEA-A, HTRI; PMID 12747840
- PRKACA: ExTRI; PMID 12420224, 15197457
- PRKAR2B: ExTRI, GEREDB; PMID 7838149
- PRKCG: ExTRI; PMID 15345217, 23550155, 9489489
- PRKCQ (protein kinase C theta): ExTRI; PMID 15345217
- PRKDC: DoRothEA-A, HTRI; PMID 12695333
- PRKN: ExTRI; PMID 15078880, 20638938, 23277542
- PRMT1 (protein arginine methyltransferase 1): ExTRI; PMID 22315222
- PROM1 (prominin 1): ExTRI, TRRUST; PMID 22945648
- PRRX1 (paired related homeobox 1): ExTRI; PMID 22053792
- PRTN3: DoRothEA-A, HTRI; PMID 12695333
- PSAP: HTRI; PMID 12695333
- PSEN2 (presenilin 2): DoRothEA-A, HTRI; PMID 12695333, 18414489
- PSMA5: ExTRI; PMID 23550155
- PSMB1: DoRothEA-A, HTRI; PMID 12695333
- PSMD10: ExTRI; PMID 21691299
- PTEN: DoRothEA-A, ExTRI, GEREDB, HTRI; PMID 12695333, 19578399, 23135913
- PTGER2: DoRothEA-A, HTRI; PMID 12695333
- PTK2: ExTRI; PMID 17327229
- PTK2B: ExTRI; PMID 18365874
- PTK6: ExTRI; PMID 20026641
- PUF60: ExTRI; PMID 16452196
- QDPR: DoRothEA-A, HTRI; PMID 12695333
- RAC3: ExTRI; PMID 21667018
- RAD21: ExTRI; PMID 23145106
- RAD50: ExTRI; PMID 20940401
- RAD51B: ExTRI; PMID 20940401
- RAD51C: ExTRI; PMID 20940401
- RARA: DoRothEA-A, HTRI; PMID 12695333
- RASSF1: ExTRI; PMID 19854132
- RBBP4: DoRothEA-A, HTRI; PMID 12747840
- RBFOX2 (RNA binding fox-1 homolog 2): ExTRI; PMID 20573831
- RBM3: HTRI; PMID 12695333
- RBM39: DoRothEA-A, HTRI; PMID 12747840
- RBM8A (RNA binding motif protein 8A): DoRothEA-A, HTRI; PMID 12747840, 18414489
- REL: ExTRI; PMID 15345217
- RGS2: DoRothEA-A, HTRI; PMID 12695333
- RHBDF2: ExTRI; PMID 17471507
- RHOG: DoRothEA-A, HTRI; PMID 12695333
- RIDA: DoRothEA-A, HTRI; PMID 12695333
- RNASEL (ribonuclease L): ExTRI; PMID 3856253
- RNF31: ExTRI; PMID 24441041
- RPL11 (ribosomal protein L11): ExTRI; PMID 17599065, 18032916
- RPL13A (ribosomal protein L13a): HTRI; PMID 12695333
- RPL27A: DoRothEA-A, HTRI; PMID 12695333
- RPS10: GEREDB; PMID 16770008
- RPS14 (ribosomal protein S14): ExTRI; PMID 23775087
- RPS15: DoRothEA-A, HTRI; PMID 12695333
- RPS6: DoRothEA-A, HTRI; PMID 12695333
- RPS6KA6: GEREDB; PMID 18628456
- RUNX3: ExTRI; PMID 24447505
- RYK: ExTRI; PMID 17674363
- S100A7: ExTRI; PMID 16288014
- S1PR1: HTRI; PMID 12695333
- SAE1: ExTRI; PMID 22679563
- SART3: ExTRI, TRRUST; PMID 21447833, 23088399
- SEC23B: DoRothEA-A, HTRI; PMID 12747840
- SERPINE1: HTRI; PMID 12695333, 18414489
- SFMBT1: DoRothEA-A, HTRI; PMID 12747840
- SFRP2: ExTRI; PMID 18201971
- SFXN3: DoRothEA-A, HTRI; PMID 12747840
- SIM2: DoRothEA-A, HTRI; PMID 12695333
- SIRT1: DoRothEA-A, HTRI; PMID 12695333
- SKP2: ExTRI; PMID 12769844, 12963825, 21245140, 23277542, 23792459, 24177224, 24259667
- SLA: DoRothEA-A, HTRI; PMID 12695333
- SLBP: DoRothEA-A, HTRI; PMID 12695333
- SLC19A1: DoRothEA-A, HTRI; PMID 12695333
- SLC25A1: ExTRI; PMID 21722518
- SLC25A28 (solute carrier family 25 member 28): DoRothEA-A, HTRI; PMID 12747840
- SLC25A5: ExTRI; PMID 19806017
- SLC28A2: DoRothEA-A, HTRI; PMID 12747840
- SLC2A4: DoRothEA-A, HTRI; PMID 12695333
- SLC4A2: DoRothEA-A, HTRI; PMID 12695333
- SLC9C1: ExTRI; PMID 19435876
- SLIT1: DoRothEA-A, HTRI; PMID 12747840
- SMAD2: ExTRI, NTNU curated; PMID 23825360
- SMAD7: HTRI; PMID 12695333
- SMARCA1: ExTRI; PMID 24285714
- SMARCA4: ExTRI; PMID 24285714, 24362264
- SMARCAD1: DoRothEA-A, HTRI; PMID 12747840
- SNRPB2: DoRothEA-A, HTRI; PMID 12747840
- SNX1: HTRI; PMID 12695333
- SOX2: ExTRI; PMID 19736564
- SOX9: ExTRI; PMID 22549190
- SPAST: DoRothEA-A, HTRI; PMID 12747840
- SPP1: ExTRI; PMID 12650610
- SPTA1: ExTRI; PMID 17287852
- SQSTM1: DoRothEA-A, HTRI; PMID 12695333
- SRD5A1: DoRothEA-A, HTRI, IntAct; PMID 12695333, 24951594
- STAT3: ExTRI; PMID 15994929
- STAT6: DoRothEA-A, HTRI; PMID 12695333
- STMN1: DoRothEA-A, HTRI; PMID 12695333
- SURF6: DoRothEA-A, HTRI; PMID 12695333
- SYNGR2 (synaptogyrin 2): DoRothEA-A, HTRI; PMID 12695333
- TAF8: HTRI; PMID 12695333
- TAT: ExTRI; PMID 17670825
- TCEAL7: ExTRI; PMID 18806825, 20454512
- TCF12: DoRothEA-A, HTRI; PMID 12695333
- TCIRG1: DoRothEA-A, HTRI; PMID 12695333
- TCP10L: ExTRI; PMID 15469726
- TFAM: ExTRI, IntAct, Pavlidis2021, TRRUST; PMID 15988031, 24360282
- TFF2: ExTRI; PMID 12377807
- TFPI2: ExTRI; PMID 14764652
- TGFA (transforming growth factor alpha): ExTRI; PMID 9093914
- TGFB1: DoRothEA-A, HTRI; PMID 12695333
- TGFB3: DoRothEA-A, HTRI; PMID 12695333
- THAP11: ExTRI; PMID 21400515
- THBS4: DoRothEA-A, HTRI; PMID 12747840
- THPO: ExTRI; PMID 8601634
- TIAM1: ExTRI; PMID 12446731
- TIMM17A: ExTRI; PMID 1741383
- TIMP2: ExTRI; PMID 19786833
- TJP2: ExTRI; PMID 17881732
- TKT: ExTRI; PMID 8788173, 9212167
- TLX1: TRRUST; PMID 20618946
- TMEM126A: HTRI; PMID 12747840
- TNF: ExTRI; PMID 12080469, 15466196
- TNFRSF8: DoRothEA-A, HTRI; PMID 12695333
- TOMM20: DoRothEA-A, HTRI; PMID 12695333
- TOP1 (DNA topoisomerase I): DoRothEA-A, HTRI; PMID 12695333
- TOP1MT: ExTRI, TRRUST; PMID 21531700
- TP53BP1: ExTRI; PMID 10835425
- TPI1: ExTRI; PMID 15199147
- TPM2: DoRothEA-A, HTRI; PMID 12695333
- TRAF6: ExTRI; PMID 23794111
- TRPC4AP: ExTRI; PMID 20551172
- TRRAP: ExTRI; PMID 11511535, 17848523, 20194507, 23775087
- TSC2: DoRothEA-A, ExTRI, HTRI; PMID 12695333, 18056446
- TSFM: HTRI; PMID 12747840
- TUBG2: DoRothEA-A, HTRI; PMID 12747840
- TXN: DoRothEA-A, GEREDB, HTRI; PMID 12695333, 16099847
- U2SURP: HTRI; PMID 12747840
- UBA52: DoRothEA-A, HTRI; PMID 12695333
- UBE3A: ExTRI; PMID 17942561
- UCP1: DoRothEA-A, HTRI; PMID 12695333
- UCP3 (uncoupling protein 3): DoRothEA-A, HTRI; PMID 12695333
- UROD: DoRothEA-A, HTRI; PMID 12695333
- VAMP2: DoRothEA-A, HTRI; PMID 12695333
- VHL: DoRothEA-A, ExTRI, HTRI; PMID 12695333, 22286234
- VPS72: IntAct; PMID 26766587
- WDR36: DoRothEA-A, HTRI; PMID 12747840
- WDR5: ExTRI; PMID 18201971
- WIF1: ExTRI; PMID 20697356
- WNT10B: DoRothEA-A, HTRI; PMID 12747840
- WNT2: ExTRI; PMID 17485441, 19149881, 19609274, 20945354, 22710352
- WNT4: ExTRI; PMID 15964998
- WT1 (WT1 transcription factor): DoRothEA-A, HTRI; PMID 12695333
- XRCC2 (X-ray repair cross complementing 2): ExTRI, NTNU curated; PMID 20940401
- XRCC4: ExTRI; PMID 20940401
- ZFP36: HTRI; PMID 12695333
- ZNF146: DoRothEA-A, HTRI; PMID 12695333
- ZNF234: DoRothEA-A, HTRI; PMID 12747840
- ZNF304: DoRothEA-A, HTRI; PMID 12747840
- ZNF451: DoRothEA-A, HTRI; PMID 12747840
- ZSCAN9: DoRothEA-A, HTRI; PMID 12747840
